aida (ZFIN:ZDB-GENE-071126-2)
Organism: Danio rerio
Type: Gene Ontology causal activity model

Annotated activities:
- aida acts causally upstream of or within determination of ventral identity [PMID 17681137]
- aida has phosphatidylinositol binding [PMID 25117763]
Other statements:
- aida (located in membrane) [PMID 25117763]